Pathway figure: High-Fat Diets Modify the Proteolytic Activities of Dipeptidyl-Peptidase IV and the Regulatory Enzymes of the Renin–Angiotensin System in Cardiovascular Tissues of Adult Wistar Rats
Paper: High-Fat Diets Modify the Proteolytic Activities of Dipeptidyl-Peptidase IV and the Regulatory Enzymes of the Renin–Angiotensin System in Cardiovascular Tissues of Adult Wistar Rats. Germán Domínguez-Vías, et al. Biomedicines. 2021 Sep;9(9):1149. PMC8470673, F1
Text mining of the figure suggests these Homo sapiens genes: ACE, ACE2, HYI, ADA
Text mining of the figure suggests these Mus musculus genes: Ang2, Ang5, Ang6, Ang3, Ang4, Ace, Ace2, hy1, Hyi, Ada

Caption: Partial diagram of angiotensinase activity downstream of the classical axis of the renin–angiotensin system (RAS) and the ACE2/Ang (1–7)/Mas receptor pathway, displaying the metabolic steps in which angiotensinase activities are involved. Ang II stimulates fibroblasts to produce collagen, this being a substrate for dipeptidyl peptidase IV (DPP-IV). ACE: angiotensin-converting enzyme; ACE2: angiotensin-converting enzyme 2; ADA: adenosine desaminase; AlaAP: alanyl aminopeptidase; Ang I: angiotensin I; Ang (1–7): angiotensin (1–7); Ang (1–9): angiotensin (1–9); Ang 2–10: angiotensin 2–10; Ang II: angiotensin II; Ang III: angiotensin III; Ang IV: angiotensin IV; ArgAP: arginyl aminopeptidase; AspAP: aspartyl aminopeptidase; AT4: angiotensin AT4 receptor; GluAP: glutamyl aminopeptidase; IRAP/CysAP: insulin-regulated aminopeptidase activity/cystinyl aminopeptidase; MasR: Mas receptor. The scissors symbol represents proteolytic activity of the enzyme, cleaving amino acids from the amino terminals.
